Causal activity model. Organism: Homo sapiens, Mus musculus, Rattus norvegicus.

1. GTPase activator activity, enabled by PR:000049741 [PMID 12771146]
   input: 1-phosphatidyl-1D-myo-inositol 4,5-bisphosphate [PMID 12771146]; Arf1 [PMID 12771146]

2. protein binding, enabled by Asap1 [PMID 12771146]
   occurs in: fibroblast [PMID 12771146]

3. protein binding, enabled by Ptk2b [PMID 12771146]
   occurs in: fibroblast [PMID 12771146]

4. phosphatidylinositol-4,5-bisphosphate binding, enabled by PR:000049741 [PMID 12771146]
   input: 1-phosphatidyl-1D-myo-inositol 4,5-bisphosphate [PMID 12771146]

5. phosphatidylinositol-3-phosphate binding, enabled by PR:000049741 [PMID 12771146]
   input: phosphatidylinositol 3-phosphate [PMID 12771146]

6. protein tyrosine kinase activity, enabled by PTK2B [PMID 12771146]
   input: ASAP1 [GO_REF:0000008]

7. protein binding, enabled by Asap1 [PMID 12771146]

8. protein binding, enabled by Ptk2b [PMID 12771146]

9. not phosphatidylinositol-4,5-bisphosphate binding, enabled by PR:000049740 [PMID 12771146]

10. not GTPase activator activity, enabled by PR:000049740 [PMID 12771146]

11. GTPase activity, enabled by ARF1 [PMID 12771146]

Gene products: ARF1, ASAP1, Arf1, Asap1, PTK2B, Ptk2b

Model: Pyk2 (aka Ptk2b) Regulates Arf1 Activity by Phosphorylation and Inhibition of ASAP1 - PMID:12771146 - KRC